HDGF (Homo sapiens): relations recorded in Comparative Toxicogenomics Database
Gene-to-gene relations here were derived automatically, often by joining two papers through a shared chemical. They need not mean that one gene acts on the other.

HDGF has its expression controlled by FGF2 [PMID 37664457]; NAT10 [PMID 35877022].
HDGF has its state changed by ATOX1 [PMID 14534351, 15359738, 32278528]; ATP7A [PMID 11350187, 14534351, 14985339, 15359738, 15467011, 15923132 and 6 more]; ATP7B [PMID 14534351, 15359738, 16549536, 24368744, 24522273, 32278528]; CLDN3 [PMID 14534351, 15359738, 23053666]; CLDN4 [PMID 14534351, 15359738, 23053666]; MTHFR [PMID 14534351, 15359738, 24583748]; OGA; SCO1 [PMID 14534351, 15359738, 21563821]; SCO2 [PMID 14534351, 15359738, 21563821, 23345593]; SELENBP1 [PMID 14534351, 15359738, 23720494]; SLC31A1 [PMID 14534351, 15359738, 25594011, 32278528]; SLC31A2 [PMID 14534351, 15359738, 24522273]; SMIM1 [PMID 14534351, 15359738, 23720494].
HDGF is affected by 17beta-estradiol [PMID 12154049]; 4,4'-sulfonyldiphenol [PMID 34186270]; Bisphenol B [PMID 34186270]; Copper; FR900359 [PMID 37730182]; N(alpha)-methyl-L-tryptophan [PMID 31054353]; Resveratrol [PMID 12002526, 12154049]; Selenium [PMID 19244175]; acetylsalicylic acid [PMID 15928584]; afimoxifene [PMID 12154049]; aflatoxin B1 [PMID 27153756]; benzo[a]pyrene [PMID 27901495]; bis(2-chloroethyl) sulfide [PMID 19845377]; bisphenol A [PMID 34186270, 37567409]; bisphenol F [PMID 34186270]; cadmium dichloride [PMID 12760830]; caffeine [PMID 35688186]; carcinogenic agent [PMID 22269147]; copper(II) oxide [PMID 25470785]; cyclosporin A [PMID 20106945]; doxorubicin [PMID 29385562, 29803840, 30261314]; enzyme inhibitor [PMID 23301498]; hexadecanoic acid [PMID 28073184]; ivermectin [PMID 32959892]; lead(0) [PMID 28903495].
HDGF is affected by methyl methanesulfonate [PMID 23649840]; mutagen [PMID 22269147]; nickel subsulfide [PMID 12760830]; oxaliplatin [PMID 17762391, 25729387]; paracetamol [PMID 21420995, 29067470, 33387578]; quercetin [PMID 35688186]; ribonucleotide; sodium arsenite [PMID 34032870]; sodium dichromate [PMID 12760830]; thapsigargin [PMID 19442820]; trichostatin A [PMID 28542535]; troglitazone [PMID 19140230]; urethane [PMID 28818685]; valproic acid [PMID 17292431, 19101580, 23179753, 25979313, 28001369, 29154799]; zoledronic acid [PMID 24714768].